NRP1
Organism: Homo sapiens

Complexes listed under this subunit:
1. NRP1, NRP2 [Cellinker]
2. NRP1, SPP1 [PDB; PDB:9eou]
3. NRP1, VEGFB [PDB; PDB:6tkk]
4. NRP1, IGKC, IGHG1 [PDB; PDB:2qqn]
5. CoV2 spike protein-NRP1: NRP1, S [SIGNOR]
6. NRP1_NRP2: NRP1, NRP2, PLXND1 [CellChatDB]
7. NRP1, PLXNA2, PLXNA4 [ICELLNET; PMID 25335892]
8. NRP1, PLXNA4, PLXNA1 [ICELLNET; PMID 21832283]
9. NRP1-VEGF(165/121) complex: NRP1, VEGFA [Compleat; PMID 17575273]
10. PlexinB1-Nrp1 complex: NRP1, PLXNB1 [CORUM, Compleat; PMID 10520995]
11. VEGFA(165)-VEGFR2-NRP1 complex: NRP1, VEGFA, KDR [Compleat; PMID 18628209]
12. Sema3E-PlexinD1-Nrp1 complex: NRP1, SEMA3E, PLXND1 [Compleat; PMID 18054858]
13. FARP2-NRP1-PlexinA1 complex: NRP1, FARP2, PLXNA1 [CORUM, Compleat; PMID 16286926]
14. FARP2-NRP1-PlexinA2 complex: NRP1, PLXNA2, FARP2 [CORUM, Compleat; PMID 16286926]
15. FARP2-NRP1-PlexinA3 complex: NRP1, FARP2, PLXNA3 [CORUM, Compleat; PMID 16286926]
16. FARP2-NRP1-PlexinA4 complex: NRP1, FARP2, PLXNA4 [CORUM, Compleat; PMID 16286926]
17. SEMA3C-PlexinD1-Nrp1 complex: NRP1, SEMA3C, PLXND1 [CORUM, Compleat; PMID 15239958]
18. SEMA6D-PlexinA1-NRP1 complex: NRP1, SEMA6D, PLXNA1 [CORUM, Compleat; PMID 14977921]
19. NRP1-VEGFC complex, heparin dependent: NRP1, VEGFC [CORUM, Compleat; PMID 16816121]
20. NRP1-VEGFD complex, heparin dependent: NRP1, VEGFD [CORUM, Compleat; PMID 16816121]
21. PlexinA1-NRP1-SEMA3A complex: NRP1, SEMA3A, PLXNA1 [CORUM, Compleat; PMID 10520994]
22. Nrp1-PlexinD1 complex: NRP1, PLXND1 [CORUM, Compleat, ICELLNET; PMID 26194913, 15239958]
23. PlexinA4_complex1: NRP1, PLXNA4 [CellChatDB, CellPhoneDB, Cellinker, ICELLNET; PMID 20026901]
24. NRP1 x2 [PDB; PDB:5iyy, PDB:7p5u, PDB:5l73, PDB:5ijr, PDB:5j1x, PDB:5jgq, PDB:3i97, PDB:8pfe]
25. PlexinA2_complex1: NRP1, PLXNA2 [CellChatDB, CellPhoneDB, Cellinker, ICELLNET; PMID 25335892, 23104057]
26. semaphorin receptor complex: NRP1, PLXNB1, NRP2, PLXNA2, PLXNA3, PLXNA4, PLXNA1 [Compleat; PMID 19909241, 19843518]
27. PlexinA3-Nrp1 complex: NRP1, PLXNA3 [CORUM, CellChatDB, CellPhoneDB, Cellinker, Compleat, ICELLNET; PMID 10520995, 20026901]
28. PlexinA1-NRP1 complex: NRP1, PLXNA1 [CORUM, CellChatDB, CellPhoneDB, Cellinker, Compleat, ICELLNET; PMID 10520995, 10520994, 22723296]